Organism: Saccharomyces cerevisiae S288C
Assembly: Heterodimer.

Components:
RAD6 (Ubiquitin-conjugating enzyme E2 2, UniProt P06104), 1 copy
RAD18 (Postreplication repair E3 ubiquitin-protein ligase RAD18, UniProt P10862), 1 copy

EC: 6.3.2.19, 2.3.2.27
Evidence: biological system reconstruction evidence based on inference from background scientific knowledge used in manual assertion (ECO:0005547)
References: PMID 7926769, PMID 9287349

Complex: RAD6-RAD18 ubiquitin ligase complex
Complex Portal accession: CPX-2902
Also called: UBC2-RAD18 ubiquitin ligase complex; RAD6-RAD18 complex; UBC2-RAD18 complex; RAD6/UBC2-Rad18 complex; RAD6/UBC2-RAD18 ubiquitin ligase complex

Ubiquitin ligase complex invovled in post-replicative repair of damaged DNA. Mono-ubiquitinates PCNA at a highly conserved lysine, lys-164, in response to replication-stalling DNA damage. This promotes the recruitment of a class of specialized polymerases capable of using damaged DNA as a template for trans-lesion synthesis. Also plays a role in the prevention of spontaneous mutations caused by oxidation of guanine to 7,8-dihydo-8-oxoguanine, caused by free radicals and reactive oxygen species.

Properties: P06104 is known as RAD6 or UBC2

Gene Ontology: Rad6-Rad18 complex (GO:0097505); single-stranded DNA binding (GO:0003697); ubiquitin-protein transferase activity (GO:0004842); ATP binding (GO:0005524); error-free postreplication DNA repair (GO:0042275)